MNXR148237: R03564

Reaction: H(+) (MNXM1) + tropate (MNXM2872) + tropine (MNXM733338) = L-hyoscyamine (MNXM2759) + H2O (WATER)
Mass and charge balanced.

The same reaction in each source database:
- ModelSEED rxn02543 (R03564): H+ + Tropine + Tropate = H2O + Daturine
